Organism: Streptococcus uberis (strain ATCC BAA-854 / 0140J)

Member: Phosphatidylglycerol--prolipoprotein diacylglyceryl transferase, gene lgt (SUB0578), UniProt B9DRJ4, EC 2.5.1.145
  L-cysteinyl-[prolipoprotein] + a 1,2-diacyl-sn-glycero-3-phospho-(1'-sn-glycerol) = an S-1,2-diacyl-sn-glyceryl-L-cysteinyl-[prolipoprotein] + sn-glycerol 1-phosphate + H(+) [RHEA:56712]
  Location: Cell membrane; Multi-pass membrane protein
  Evidence for the pathway: by sequence model

Pathway: lipoprotein biosynthesis (diacylglyceryl transfer) (protein modification) in Streptococcus uberis (strain ATCC BAA-854 / 0140J).
